MAP2K2 (Homo sapiens): relations recorded in PhosphoSitePlus

MAP2K2 changes the state of MAPK3 [PMID 1330321, 1381507, 1835084, 3287375, 7535768, 7559390 and 1099 more].
MAP2K2 controls phosphorylation of KRT8 [PMID 9211903, 10623656, 11781324, 11788583, 15368451, 15707998 and 24 more]; MAPK3 [PMID 1330321, 1381507, 1835084, 7535768, 7559390, 7651428 and 1059 more].
MAP2K2 has its phosphorylation controlled by BRAF [PMID 7706312, 7731720, 7760835, 7898932, 8223433, 8607979 and 93 more]; CHEK1 [PMID 21851590]; MAP3K8 [PMID 10206983, 11971971, 12609978, 12775708, 15175348, 15466476 and 58 more]; PDPK1 [PMID 10206983, 12609978, 12775708, 15175348, 15466476, 15558056 and 49 more]; PLK1 [PMID 10206983, 11971971, 12609978, 12775708, 15175348, 15466476 and 58 more].
MAP2K2 has its state changed by BRAF [PMID 7565670, 7565795, 7706312, 7731720, 7760801, 7760835 and 136 more].